mitogen-activated protein kinase kinase SIMKK
KEGG ortholog K14511
Symbol: SIMKK
EC: 2.7.12.2

Pathways
Plant hormone signal transduction

Functional classification
Enzymes > 2. Transferases > 2.7  Transferring phosphorus-containing groups > 2.7.12  Dual-specificity kinases (those acting on Ser/Thr and Tyr residues) > 2.7.12.2  mitogen-activated protein kinase kinase
Protein kinases > Serine/threonine protein kinases: STE group > STE7 family

Cross-references
UniProt:

References
Kiegerl S et al. SIMKK, a mitogen-activated protein kinase (MAPK) kinase, is a specific activator  of the salt stress-induced MAPK, SIMK. Plant Cell 12:2247-58 (2000)
Ouaked F et al. A MAPK pathway mediates ethylene signaling in plants. EMBO J 22:1282-8 (2003)
